2-decaprenyl-6-methoxy-1,4-benzoquinone (cpd23043) in ModelSEED biochemistry

formula C57H86O3, charge 0, mass 818.0; SMILES COC1=CC(=O)C=C(C/C=C(\C)CC/C=C(\C)CC/C=C(\C)CC/C=C(\C)CC/C=C(\C)CC/C=C(\C)CC/C=C(\C)CC/C=C(\C)CC/C=C(\C)CCC=C(C)C)C1=O; InChIKey POYJNCVGTDCCPK-RDSVHMIISA-N

MetaCyc CPD-11659

Consumed in:
- NADPH + H+ + 2-decaprenyl-6-methoxy-1,4-benzoquinone => NADP + 2-methoxy-6-all trans-decaprenyl-2-methoxy-1,4-benzoquinol (rxn36788, EC 1.6.5.2)
- NADH + H+ + 2-decaprenyl-6-methoxy-1,4-benzoquinone => NAD + 2-methoxy-6-all trans-decaprenyl-2-methoxy-1,4-benzoquinol (rxn36789, EC 1.6.5.2)